Compound: Sclerocitrin
KEGG compound C19978

## Properties
- Formula: C36H22O17
- Exact mass: 726.0857
- Mol weight: 726.55

## Classification
- Natural toxins > Fungal toxins > Mushroom toxins > Others

## Cross-references
- PubChem: 135626444
- ChEBI: 205409
